Olfr577 (MGI:MGI:3030411)
GO-CAM causal activity model. Organism: Mus musculus.

Annotated activities:
- Or51g2 acts causally upstream of or within G protein-coupled receptor signaling pathway [PMID 14611657]
- Or51g2 acts causally upstream of or within sensory perception of smell [PMID 14611657]
- Or51g2 has olfactory receptor activity [PMID 14611657]
Other statements:
- Or51g2 (located in membrane) [PMID 14611657]